Organism: Homo sapiens
Source: CollecTRI
Content: signed transcription factor to target gene interactions collected from curated and text-mined resources

Activated targets (8):
- LARGE1 (LARGE xylosyl- and glucuronyltransferase 1): ExTRI (sign from the factor's usual mode); PMID 21804531
- BEST1 (bestrophin 1): ExTRI, NTNU curated; PMID 17085443
- CD40LG (CD40 ligand): ExTRI, GEREDB; PMID 16936731
- TYR (tyrosinase): GEREDB, TRRUST; PMID 10707962
- TYRP1 (tyrosinase related protein 1): TRRUST (sign from the factor's usual mode); PMID 10707962
- CDH1 (cadherin 1): ExTRI, GEREDB; PMID 15994295
- GFAP (glial fibrillary acidic protein): ExTRI (sign from the factor's usual mode); PMID 25031402
- SERPINE1 (serpin family E member 1): ExTRI, NTNU curated; PMID 12551947

Transcription factor: TFEB (transcription factor EB)
